Published model iCB925: Tryptophan metabolism
Organism: an organism that the file does not name
3 reactions and 4 genes.
The model file names no subsystems; reactions are grouped by the subsystem or pathway that their identifiers have in BiGG, VMH, KEGG or MetaCyc, so a group may be only a fragment of its pathway.

1. 3-Hydroxykynurenamine decarboxy-lyase, EC 4.1.1.-
   hLkynr + h => 3hxkynam + co2  (cytoplasm)
   Genes: Cbei_4408

2. N Formyl L kynurenine amidohydrolase, EC 3.5.1.9
   Lfmkynr + h2o => Lkynr + for + h  (cytoplasm)
   Genes: Cbei_0277 or Cbei_3925

3. (S)-3-Hydroxybutanoyl-CoA:NAD oxidoreductase, EC 1.1.1.35
   aacoa + h + nadh => 3hbcoa + nad  (cytoplasm)
   Genes: Cbei_0325

Genes: Cbei_4408, Cbei_0277, Cbei_3925, Cbei_0325